MNXR162149: Phospholipase D (18:1(9Z)/22:6(4Z,7Z,10Z,13Z,16Z,19Z)) (phosphatidylcholine)

Reaction: 1-9-octadecenoyl-2-4,7,10,13,16,19-docosahexaenoyl-sn-glycerol-3-phosphate (MNXM1093560) + choline (MNXM90) = Phosphatidylcholine(18:1(9Z)/22:6(4Z,7Z,10Z,13Z,16Z,19Z)) (MNXM1093775) + H2O (WATER)
Not balanced or not checked.

The same reaction in each source database:
- BiGG PLDPC_OLE_DHA_c (Phospholipase D (18:1(9Z)/22:6(4Z,7Z,10Z,13Z,16Z,19Z)) (phosphatidylcholine)): Choline C5H14NO + H+ + 1-9-octadecenoyl-2-4,7,10,13,16,19-docosahexaenoyl-sn-glycerol-3-phosphate = H2O H2O + Phosphatidylcholine(18:1(9Z)/22:6(4Z,7Z,10Z,13Z,16Z,19Z))
